# GRM1/5-interacting partners
KEGG network element N01881, Homo sapiens
Type: Reference

Definition:
(NCDN,TAMALIN,FRMPD4) == GRM1/5

Steps:
1. (NCDN,TAMALIN,FRMPD4) forms a complex with GRM1/5 (GRM1, GRM5).

Genes:
* NCDN; neurochondrin (GeneID 23154)
* TAMALIN; trafficking regulator and scaffold protein tamalin (GeneID 160622)
* FRMPD4; FERM and PDZ domain containing 4 (GeneID 9758)
* GRM1; glutamate metabotropic receptor 1 (GeneID 2911)
* GRM5; glutamate metabotropic receptor 5 (GeneID 2915)

Network maps:
* Neuroactive ligand signaling (nt06544)

Pathways:
* Glutamatergic synapse (hsa04724)

References:
* Matosin N et al. Shifting towards a model of mGluR5 dysregulation in schizophrenia: Consequences for future schizophrenia treatment. Neuropharmacology 115:73-91 (2017) doi:10.1016/j.neuropharm.2015.08.003
* Matosin N et al. Alterations of mGluR5 and its endogenous regulators Norbin, Tamalin and Preso1 in schizophrenia: towards a model of mGluR5 dysregulation. Acta Neuropathol 130:119-29 (2015) doi:10.1007/s00401-015-1411-6
